RHEA:15829: 16-hydroxysteroid epimerase

Enzyme classification: EC 5.1.99.2, 16-hydroxysteroid epimerase
Equation: a 16alpha-hydroxysteroid = a 16beta-hydroxysteroid
Participants:
- a 16alpha-hydroxysteroid [16α-hydroxy steroid]: CHEBI:16799; formula C19H31OR, charge 0; SMILES *C1[C@H](O)CC2C3CCC4CCCCC4(C)C3CCC21C
- a 16beta-hydroxysteroid [16β-hydroxy steroid]: CHEBI:17354; formula C19H31OR, charge 0; SMILES *C1[C@@H](O)CC2C3CCC4CCCCC4(C)C3CCC21C
Reaction SMILES (left to right): *C1[C@H](O)CC2C3CCC4CCCCC4(C)C3CCC21C>>*C1[C@@H](O)CC2C3CCC4CCCCC4(C)C3CCC21C
Status: approved, chemically balanced.
Gene Ontology function: GO:0047524 16-hydroxysteroid epimerase activity
Cross-references: MetaCyc 16-HYDROXYSTEROID-EPIMERASE-RXN; KEGG R03228

Literature: PMID:5657462
